Organism: Bradyrhizobium sp. (strain BTAi1 / ATCC BAA-1182)

Sub-pathway: (R)-pantothenate from (R)-pantoate and beta-alanine
Step 1 of 1: Pantothenate synthetase, gene panC (BBta_4783), UniProt A5EKW3, EC 6.3.2.1
  (R)-pantoate + beta-alanine + ATP = (R)-pantothenate + AMP + diphosphate + H(+) [RHEA:10912]
  Location: Cytoplasm
  Evidence for the pathway: by sequence model

Pathway: (R)-pantothenate biosynthesis (cofactor biosynthesis) in Bradyrhizobium sp. (strain BTAi1 / ATCC BAA-1182).
